EC 3.6.1.10: endopolyphosphatase

Other names: metaphosphatase; polyphosphatase; polyphosphate depolymerase
Class: Hydrolases (EC 3.-.-.-) > Acting on acid anhydrides (EC 3.6.-.-) > In phosphorus-containing anhydrides (EC 3.6.1.-)
Reaction catalysed:
- [phosphate](n+1) + n H2O = (n+1) phosphate + n H(+)
Rhea reactions: [phosphate](n+1) + n H2O = (n+1) phosphate + n H(+) (RHEA:22452)
Comments:
- The product contains 4 or 5 phosphate residues.
Cofactors recorded on its proteins: a divalent metal cation (8), Mg(2+) (7), Zn(2+) (7), Mn(2+) (6), Co(2+) (2)

Swiss-Prot proteins (15 in 13 organisms):
- Bos taurus (Bovine): NUDT3 (A2VE79)
- Candida glabrata (strain ATCC 2001 / BCRC 20586 / JCM 3761 / NBRC 0622 / NRRL Y-65 / CBS 138) (Yeast) (Nakaseomyces glabratus): PPN1 (Q6FMQ0)
- Cryptococcus deneoformans (strain JEC21 / ATCC MYA-565) (Cryptococcus neoformans var. neoformans serotype D): PPN1 (Q5KH67)
- Debaryomyces hansenii (strain ATCC 36239 / CBS 767 / BCRC 21394 / JCM 1990 / NBRC 0083 / IGC 2968) (Yeast) (Torulaspora hansenii): PPN1 (Q6BKG0)
- Eremothecium gossypii (strain ATCC 10895 / CBS 109.51 / FGSC 9923 / NRRL Y-1056) (Yeast) (Ashbya gossypii): PPN1 (Q756F2)
- Homo sapiens (Human): NUDT3 (O95989)
- Kluyveromyces lactis (strain ATCC 8585 / CBS 2359 / DSM 70799 / NBRC 1267 / NRRL Y-1140 / WM37) (Yeast) (Candida sphaerica): PPN1 (Q6CWT7)
- Mus musculus (Mouse): Nudt3 (Q9JI46)
- Neurospora crassa (strain ATCC 24698 / 74-OR23-1A / CBS 708.71 / DSM 1257 / FGSC 987): epp-1 (Q9P3S1)
- Rattus norvegicus (Rat): Nudt3 (Q566C7)
- Saccharomyces cerevisiae (strain ATCC 204508 / S288c) (Baker's yeast): DDP1 (Q99321), PPN1 (Q04119), PPN2 (P40152)
- Schizosaccharomyces pombe (strain 972 / ATCC 24843) (Fission yeast): ppn1 (Q9C1W8)
- Yarrowia lipolytica (strain CLIB 122 / E 150) (Yeast) (Candida lipolytica): PPN1 (Q6CEE7)
